Pathway: polypeptide chain elongation
Organism: Streptococcus pyogenes serotype M1

Class: Protein biosynthesis

Member: Elongation factor P, gene efp (SPy_1821), UniProt P68773
  Location: Cytoplasm
  Function: Involved in peptide bond synthesis. Stimulates efficient translation and peptide-bond synthesis on native or reconstituted 70S ribosomes in vitro. Probably functions indirectly by altering the affinity of the ribosome for aminoacyl-tRNA, thus increasing their reactivity as acceptors for peptidyl transferase (By similarity).
